Reaction: 2 H+ + Nitrite + Reduced pseudoazurin <-> H2O + Nitric oxide + Oxidized pseudoazurin (SABIO-RK)
MetaNetX Reaction: MNXR132794

Achromobacter cycloclastes: nitrite reductase (NO-forming) (EC 1.7.2.1), nirK (P25006). Source: Structure-based engineering of Alcaligenes xylosoxidans copper-containing nitrite reductase enhances intermolecular electron transfer reaction with pseudoazurin (PMID 15475344).
  - Nitrite + Reduced pseudoazurin + H+ => H2O + Oxidized pseudoazurin + Nitric oxide; pH 7, 25 °C; rate const. 7.3e+05 ± 2e+04 M^-1 s^-1, kcat 163 ± 34 s^-1, concentration(Reduced pseudoazurin) 2e-05 to 0.001 M, Km(Reduced pseudoazurin) 2e-05 ± 1e-06 M
Achromobacter xylosoxidans: nitrite reductase (NO-forming) (EC 1.7.2.1), nirK (P81445). Source: Structure-based engineering of Alcaligenes xylosoxidans copper-containing nitrite reductase enhances intermolecular electron transfer reaction with pseudoazurin (PMID 15475344).
  - Nitrite + H+ + Reduced pseudoazurin => Nitric oxide + H2O + Oxidized pseudoazurin; pH 7, 25 °C; kcat 172 ± 25 s^-1, concentration(Reduced pseudoazurin) 2e-05 to 0.001 M, Km(Reduced pseudoazurin) 0.00134 ± 8e-05 M, rate const. 8.7e+04 ± 5000 M^-1 s^-1
  - Nitrite + H+ + Reduced pseudoazurin => Oxidized pseudoazurin + H2O + Nitric oxide
  - Nitrite + Reduced pseudoazurin + H+ => Oxidized pseudoazurin + H2O + Nitric oxide
  - Reduced pseudoazurin + H+ + Nitrite => Oxidized pseudoazurin + H2O + Nitric oxide
  - Reduced pseudoazurin + H+ + Nitrite => Nitric oxide + Oxidized pseudoazurin + H2O
  - Nitrite + Reduced pseudoazurin + H+ => Nitric oxide + Oxidized pseudoazurin + H2O
  - H+ + Reduced pseudoazurin + Nitrite => Oxidized pseudoazurin + H2O + Nitric oxide
Alcaligenes faecalis: nitrite reductase (NO-forming) (EC 1.7.2.1).
  - H2O + Nitric oxide + Oxidized pseudoazurin => H+ + Reduced pseudoazurin + Nitrite; rate law Michaelis-Menten; pH 7.5, 25 °C; Km(Oxidized pseudoazurin) 0 to 1.5e-05 M, concentration(Nitric oxide) 0.0001 M, kcat 109 s^-1
Alcaligenes faecalis: nitrite reductase (NO-forming) (EC 1.7.2.1), nirK (P38501). Source: Bidirectional Catalysis by Copper-Containing Nitrite Reductase (PMID 15301545).
  - H+ + Reduced pseudoazurin + Nitrite => H2O + Oxidized pseudoazurin + Nitric oxide; rate law Michaelis-Menten; pH 6, 25 °C; kcat 1478 ± 54 s^-1, Km(Reduced pseudoazurin) 6.7e-05 ± 8e-06 M, concentration(Reduced pseudoazurin) 0 to 0.0003 M, concentration(Nitrite) 0.0025 M
  - H+ + Reduced pseudoazurin + Nitrite => Oxidized pseudoazurin + H2O + Nitric oxide; rate law Michaelis-Menten; pH 6, 25 °C; concentration(Nitrite) 0 to 0.0003 M, Km(Nitrite) 4.9e-05 ± 5e-06 M, kcat 1478 ± 54 s^-1, concentration(Reduced pseudoazurin) 0.000315 M
  - Reduced pseudoazurin + H+ + Nitrite => Oxidized pseudoazurin + H2O + Nitric oxide; rate law Michaelis-Menten; pH 6.5, 25 °C; kcat 1046 ± 33 s^-1, concentration(Nitrite) 0 to 0.0003 M, Km(Nitrite) 5.3e-05 ± 5e-06 M, concentration(Reduced pseudoazurin) 0.000315 M
  - H+ + Nitrite + Reduced pseudoazurin => H2O + Oxidized pseudoazurin + Nitric oxide; rate law Michaelis-Menten; pH 6.5, 25 °C; kcat 1046 ± 33 s^-1, Km(Reduced pseudoazurin) 7.7e-05 ± 8e-06 M, concentration(Reduced pseudoazurin) 0 to 0.0003 M, concentration(Nitrite) 0.0025 M
  - H+ + Reduced pseudoazurin + Nitrite => Oxidized pseudoazurin + Nitric oxide + H2O; rate law Michaelis-Menten; pH 7, 25 °C; Km(Reduced pseudoazurin) 0.000102 ± 1e-05 M, kcat 392 ± 6 s^-1, concentration(Nitrite) 0.0025 M, concentration(Reduced pseudoazurin) 0 to 0.0003 M
  - Reduced pseudoazurin + Nitrite + H+ => Oxidized pseudoazurin + Nitric oxide + H2O; rate law Michaelis-Menten; pH 7, 25 °C; Km(Nitrite) 3.6e-05 ± 2e-06 M, concentration(Nitrite) 0 to 0.0003 M, concentration(Reduced pseudoazurin) 0.000315 M, kcat 392 ± 6 s^-1
  - Nitrite + H+ + Reduced pseudoazurin => Oxidized pseudoazurin + Nitric oxide + H2O; rate law Michaelis-Menten; pH 7.5, 25 °C; concentration(Reduced pseudoazurin) 0.000315 M, concentration(Nitrite) 0 to 0.0003 M, kcat 219 ± 6 s^-1, Km(Nitrite) 6.8e-05 ± 7e-06 M
  - H+ + Nitrite + Reduced pseudoazurin => Oxidized pseudoazurin + H2O + Nitric oxide; rate law Michaelis-Menten; pH 7.5, 25 °C; concentration(Reduced pseudoazurin) 0 to 0.0003 M, concentration(Nitrite) 0.0025 M, Km(Reduced pseudoazurin) 0.000156 ± 1.9e-05 M, kcat 219 ± 6 s^-1
  - H+ + Nitrite + Reduced pseudoazurin => Nitric oxide + H2O + Oxidized pseudoazurin; rate law Michaelis-Menten; pH 8, 25 °C; concentration(Reduced pseudoazurin) 0 to 0.0003 M, kcat 71 ± 2 s^-1, Km(Reduced pseudoazurin) 8.5e-05 ± 1.2e-05 M, concentration(Nitrite) 0.0025 M
  - H+ + Reduced pseudoazurin + Nitrite => Nitric oxide + Oxidized pseudoazurin + H2O; rate law Michaelis-Menten; pH 8, 25 °C; kcat 71 ± 2 s^-1, Km(Nitrite) 0.000221 ± 2.4e-05 M, concentration(Reduced pseudoazurin) 0.000315 M, concentration(Nitrite) 0 to 0.001 M
  - Nitric oxide + Oxidized pseudoazurin + H2O => H+ + Reduced pseudoazurin + Nitrite; rate law Michaelis-Menten; pH 6.5, 25 °C; concentration(Nitric oxide) 0.0001 M, kcat 38 s^-1
  - H2O + Oxidized pseudoazurin + Nitric oxide => Nitrite + Reduced pseudoazurin + H+; rate law Michaelis-Menten; pH 7, 25 °C; concentration(Nitric oxide) 0.0001 M, kcat 64 s^-1
  - Nitric oxide + Oxidized pseudoazurin + H2O => H+ + Nitrite + Reduced pseudoazurin; rate law Michaelis-Menten; pH 8, 25 °C; Km(Oxidized pseudoazurin) 0 to 1.5e-05 M, kcat 125 s^-1, concentration(Nitric oxide) 0.0001 M